Reaction: O2 + 3-Dimethylallyl-4-hydroxyphenylpyruvate <-> CO2 + 3-Dimethylallyl-4-hydroxymandelic acid (SABIO-RK)